Organism: Homo sapiens

Regulation collected from pathway and interaction resources:
E2F4 (Transcription factor E2F4) regulates transcription of [this gene product] [HTRIdb; PMID 17531812]
Transcription factors without a cited paper, each regulates transcription of [this gene product]: STAT1 [KEGG, PAZAR, DoRothEA confidence A]
Binding partners, no direction known: NDEL1 [HuRI, IntAct; PMID 25416956, 32296183]

Intercellular roles and location: intracellular

Target: ZNF599
Identifier: Q96NL3
Protein name: Zinc finger protein 599